Deacylation: reactions of human microbiome metabolites

Source: MiMeDB, the Microbial Metabolites Database

Reactions (main precursor => main product):
CL(14:1(9Z)/14:1(11Z)/18:1(11Z)/20:1(11Z)) => 2-MLCL(14:1(9Z)/0:0/18:1(11Z)/20:1(11Z)); enzyme: Cardiolipin-specific deacylase 1, mitochondrial; found in 2 microbes, among them Saccharomyces cerevisiae, Schizosaccharomyces pombe; source RHEA
CL(14:1(9Z)/14:1(11Z)/18:1(11Z)/20:1(13Z)) => 2-MLCL(14:1(9Z)/0:0/18:1(11Z)/20:1(13Z)); enzyme: Cardiolipin-specific deacylase 1, mitochondrial; found in 2 microbes, among them Saccharomyces cerevisiae, Schizosaccharomyces pombe; source RHEA
CL(14:1(9Z)/14:1(11Z)/18:1(11Z)/22:0) => 2-MLCL(14:1(9Z)/0:0/18:1(11Z)/22:0); enzyme: Cardiolipin-specific deacylase 1, mitochondrial; found in 2 microbes, among them Saccharomyces cerevisiae, Schizosaccharomyces pombe; source RHEA
CL(14:1(9Z)/14:1(11Z)/18:1(11Z)/22:1(11Z)) => 2-MLCL(14:1(9Z)/0:0/18:1(11Z)/22:1(11Z)); enzyme: Cardiolipin-specific deacylase 1, mitochondrial; found in 2 microbes, among them Saccharomyces cerevisiae, Schizosaccharomyces pombe; source RHEA
CL(14:1(9Z)/14:1(11Z)/18:1(11Z)/22:1(9Z)) => 2-MLCL(14:1(9Z)/0:0/18:1(11Z)/22:1(9Z)); enzyme: Cardiolipin-specific deacylase 1, mitochondrial; found in 2 microbes, among them Saccharomyces cerevisiae, Schizosaccharomyces pombe; source RHEA
CL(14:1(9Z)/14:1(11Z)/18:1(11Z)/24:0) => 2-MLCL(14:1(9Z)/0:0/18:1(11Z)/24:0); enzyme: Cardiolipin-specific deacylase 1, mitochondrial; found in 2 microbes, among them Saccharomyces cerevisiae, Schizosaccharomyces pombe; source RHEA
CL(14:1(9Z)/14:1(11Z)/18:1(11Z)/24:1(11Z)) => 2-MLCL(14:1(9Z)/0:0/18:1(11Z)/24:1(11Z)); enzyme: Cardiolipin-specific deacylase 1, mitochondrial; found in 2 microbes, among them Saccharomyces cerevisiae, Schizosaccharomyces pombe; source RHEA
CL(14:1(9Z)/14:1(11Z)/18:1(11Z)/24:1(9Z)) => 2-MLCL(14:1(9Z)/0:0/18:1(11Z)/24:1(9Z)); enzyme: Cardiolipin-specific deacylase 1, mitochondrial; found in 2 microbes, among them Saccharomyces cerevisiae, Schizosaccharomyces pombe; source RHEA
CL(14:1(9Z)/14:1(11Z)/18:1(11Z)/26:0) => 2-MLCL(14:1(9Z)/0:0/18:1(11Z)/26:0); enzyme: Cardiolipin-specific deacylase 1, mitochondrial; found in 2 microbes, among them Saccharomyces cerevisiae, Schizosaccharomyces pombe; source RHEA
CL(14:1(9Z)/14:1(11Z)/18:1(11Z)/26:1(11Z)) => 2-MLCL(14:1(9Z)/0:0/18:1(11Z)/26:1(11Z)); enzyme: Cardiolipin-specific deacylase 1, mitochondrial; found in 2 microbes, among them Saccharomyces cerevisiae, Schizosaccharomyces pombe; source RHEA
CL(14:1(9Z)/14:1(11Z)/18:1(9Z)/20:0) => 2-MLCL(14:1(9Z)/0:0/18:1(9Z)/20:0); enzyme: Cardiolipin-specific deacylase 1, mitochondrial; found in 2 microbes, among them Saccharomyces cerevisiae, Schizosaccharomyces pombe; source RHEA
CL(14:1(9Z)/14:1(11Z)/18:1(9Z)/20:1(11Z)) => 2-MLCL(14:1(9Z)/0:0/18:1(9Z)/20:1(11Z)); enzyme: Cardiolipin-specific deacylase 1, mitochondrial; found in 2 microbes, among them Saccharomyces cerevisiae, Schizosaccharomyces pombe; source RHEA
CL(14:1(9Z)/14:1(11Z)/18:1(9Z)/20:1(13Z)) => 2-MLCL(14:1(9Z)/0:0/18:1(9Z)/20:1(13Z)); enzyme: Cardiolipin-specific deacylase 1, mitochondrial; found in 2 microbes, among them Saccharomyces cerevisiae, Schizosaccharomyces pombe; source RHEA
CL(14:1(9Z)/14:1(11Z)/18:1(9Z)/22:0) => 2-MLCL(14:1(9Z)/0:0/18:1(9Z)/22:0); enzyme: Cardiolipin-specific deacylase 1, mitochondrial; found in 2 microbes, among them Saccharomyces cerevisiae, Schizosaccharomyces pombe; source RHEA
CL(14:1(9Z)/14:1(11Z)/18:1(9Z)/22:1(11Z)) => 2-MLCL(14:1(9Z)/0:0/18:1(9Z)/22:1(11Z)); enzyme: Cardiolipin-specific deacylase 1, mitochondrial; found in 2 microbes, among them Saccharomyces cerevisiae, Schizosaccharomyces pombe; source RHEA
CL(14:1(9Z)/14:1(11Z)/18:1(9Z)/22:1(9Z)) => 2-MLCL(14:1(9Z)/0:0/18:1(9Z)/22:1(9Z)); enzyme: Cardiolipin-specific deacylase 1, mitochondrial; found in 2 microbes, among them Saccharomyces cerevisiae, Schizosaccharomyces pombe; source RHEA
CL(14:1(9Z)/14:1(11Z)/18:1(9Z)/24:0) => 2-MLCL(14:1(9Z)/0:0/18:1(9Z)/24:0); enzyme: Cardiolipin-specific deacylase 1, mitochondrial; found in 2 microbes, among them Saccharomyces cerevisiae, Schizosaccharomyces pombe; source RHEA
CL(14:1(9Z)/14:1(11Z)/18:1(9Z)/24:1(11Z)) => 2-MLCL(14:1(9Z)/0:0/18:1(9Z)/24:1(11Z)); enzyme: Cardiolipin-specific deacylase 1, mitochondrial; found in 2 microbes, among them Saccharomyces cerevisiae, Schizosaccharomyces pombe; source RHEA
CL(14:1(9Z)/14:1(11Z)/18:1(9Z)/24:1(9Z)) => 2-MLCL(14:1(9Z)/0:0/18:1(9Z)/24:1(9Z)); enzyme: Cardiolipin-specific deacylase 1, mitochondrial; found in 2 microbes, among them Saccharomyces cerevisiae, Schizosaccharomyces pombe; source RHEA
CL(14:1(9Z)/14:1(11Z)/18:1(9Z)/26:0) => 2-MLCL(14:1(9Z)/0:0/18:1(9Z)/26:0); enzyme: Cardiolipin-specific deacylase 1, mitochondrial; found in 2 microbes, among them Saccharomyces cerevisiae, Schizosaccharomyces pombe; source RHEA
CL(14:1(9Z)/14:1(11Z)/18:1(9Z)/26:1(11Z)) => 2-MLCL(14:1(9Z)/0:0/18:1(9Z)/26:1(11Z)); enzyme: Cardiolipin-specific deacylase 1, mitochondrial; found in 2 microbes, among them Saccharomyces cerevisiae, Schizosaccharomyces pombe; source RHEA
CL(14:1(9Z)/14:1(11Z)/20:0/20:1(11Z)) => 2-MLCL(14:1(9Z)/0:0/20:0/20:1(11Z)); enzyme: Cardiolipin-specific deacylase 1, mitochondrial; found in 2 microbes, among them Saccharomyces cerevisiae, Schizosaccharomyces pombe; source RHEA
CL(14:1(9Z)/14:1(11Z)/20:0/20:1(13Z)) => 2-MLCL(14:1(9Z)/0:0/20:0/20:1(13Z)); enzyme: Cardiolipin-specific deacylase 1, mitochondrial; found in 2 microbes, among them Saccharomyces cerevisiae, Schizosaccharomyces pombe; source RHEA
CL(14:1(9Z)/14:1(11Z)/20:0/22:0) => 2-MLCL(14:1(9Z)/0:0/20:0/22:0); enzyme: Cardiolipin-specific deacylase 1, mitochondrial; found in 2 microbes, among them Saccharomyces cerevisiae, Schizosaccharomyces pombe; source RHEA
CL(14:1(9Z)/14:1(11Z)/20:0/22:1(11Z)) => 2-MLCL(14:1(9Z)/0:0/20:0/22:1(11Z)); enzyme: Cardiolipin-specific deacylase 1, mitochondrial; found in 2 microbes, among them Saccharomyces cerevisiae, Schizosaccharomyces pombe; source RHEA
CL(14:1(9Z)/14:1(11Z)/20:0/22:1(9Z)) => 2-MLCL(14:1(9Z)/0:0/20:0/22:1(9Z)); enzyme: Cardiolipin-specific deacylase 1, mitochondrial; found in 2 microbes, among them Saccharomyces cerevisiae, Schizosaccharomyces pombe; source RHEA
CL(14:1(9Z)/14:1(11Z)/20:0/24:0) => 2-MLCL(14:1(9Z)/0:0/20:0/24:0); enzyme: Cardiolipin-specific deacylase 1, mitochondrial; found in 2 microbes, among them Saccharomyces cerevisiae, Schizosaccharomyces pombe; source RHEA
CL(14:1(9Z)/14:1(11Z)/20:0/24:1(11Z)) => 2-MLCL(14:1(9Z)/0:0/20:0/24:1(11Z)); enzyme: Cardiolipin-specific deacylase 1, mitochondrial; found in 2 microbes, among them Saccharomyces cerevisiae, Schizosaccharomyces pombe; source RHEA
CL(14:1(9Z)/14:1(11Z)/20:0/24:1(9Z)) => 2-MLCL(14:1(9Z)/0:0/20:0/24:1(9Z)); enzyme: Cardiolipin-specific deacylase 1, mitochondrial; found in 2 microbes, among them Saccharomyces cerevisiae, Schizosaccharomyces pombe; source RHEA
CL(14:1(9Z)/14:1(11Z)/20:1(11Z)/22:0) => 2-MLCL(14:1(9Z)/0:0/20:1(11Z)/22:0); enzyme: Cardiolipin-specific deacylase 1, mitochondrial; found in 2 microbes, among them Saccharomyces cerevisiae, Schizosaccharomyces pombe; source RHEA
CL(14:1(9Z)/14:1(11Z)/20:1(11Z)/22:1(11Z)) => 2-MLCL(14:1(9Z)/0:0/20:1(11Z)/22:1(11Z)); enzyme: Cardiolipin-specific deacylase 1, mitochondrial; found in 2 microbes, among them Saccharomyces cerevisiae, Schizosaccharomyces pombe; source RHEA
CL(14:1(9Z)/14:1(11Z)/20:1(11Z)/22:1(9Z)) => 2-MLCL(14:1(9Z)/0:0/20:1(11Z)/22:1(9Z)); enzyme: Cardiolipin-specific deacylase 1, mitochondrial; found in 2 microbes, among them Saccharomyces cerevisiae, Schizosaccharomyces pombe; source RHEA
CL(14:1(9Z)/14:1(11Z)/20:1(11Z)/24:0) => 2-MLCL(14:1(9Z)/0:0/20:1(11Z)/24:0); enzyme: Cardiolipin-specific deacylase 1, mitochondrial; found in 2 microbes, among them Saccharomyces cerevisiae, Schizosaccharomyces pombe; source RHEA
CL(14:1(9Z)/14:1(11Z)/20:1(11Z)/24:1(11Z)) => 2-MLCL(14:1(9Z)/0:0/20:1(11Z)/24:1(11Z)); enzyme: Cardiolipin-specific deacylase 1, mitochondrial; found in 2 microbes, among them Saccharomyces cerevisiae, Schizosaccharomyces pombe; source RHEA
CL(14:1(9Z)/14:1(11Z)/20:1(11Z)/24:1(9Z)) => 2-MLCL(14:1(9Z)/0:0/20:1(11Z)/24:1(9Z)); enzyme: Cardiolipin-specific deacylase 1, mitochondrial; found in 2 microbes, among them Saccharomyces cerevisiae, Schizosaccharomyces pombe; source RHEA
CL(14:1(9Z)/14:1(11Z)/20:1(13Z)/22:0) => 2-MLCL(14:1(9Z)/0:0/20:1(13Z)/22:0); enzyme: Cardiolipin-specific deacylase 1, mitochondrial; found in 2 microbes, among them Saccharomyces cerevisiae, Schizosaccharomyces pombe; source RHEA
CL(14:1(9Z)/14:1(11Z)/20:1(13Z)/22:1(11Z)) => 2-MLCL(14:1(9Z)/0:0/20:1(13Z)/22:1(11Z)); enzyme: Cardiolipin-specific deacylase 1, mitochondrial; found in 2 microbes, among them Saccharomyces cerevisiae, Schizosaccharomyces pombe; source RHEA
CL(14:1(9Z)/14:1(11Z)/20:1(13Z)/22:1(9Z)) => 2-MLCL(14:1(9Z)/0:0/20:1(13Z)/22:1(9Z)); enzyme: Cardiolipin-specific deacylase 1, mitochondrial; found in 2 microbes, among them Saccharomyces cerevisiae, Schizosaccharomyces pombe; source RHEA
CL(14:1(9Z)/14:1(11Z)/20:1(13Z)/24:0) => 2-MLCL(14:1(9Z)/0:0/20:1(13Z)/24:0); enzyme: Cardiolipin-specific deacylase 1, mitochondrial; found in 2 microbes, among them Saccharomyces cerevisiae, Schizosaccharomyces pombe; source RHEA
CL(14:1(9Z)/14:1(11Z)/20:1(13Z)/24:1(11Z)) => 2-MLCL(14:1(9Z)/0:0/20:1(13Z)/24:1(11Z)); enzyme: Cardiolipin-specific deacylase 1, mitochondrial; found in 2 microbes, among them Saccharomyces cerevisiae, Schizosaccharomyces pombe; source RHEA
CL(14:1(9Z)/14:1(11Z)/20:1(13Z)/24:1(9Z)) => 2-MLCL(14:1(9Z)/0:0/20:1(13Z)/24:1(9Z)); enzyme: Cardiolipin-specific deacylase 1, mitochondrial; found in 2 microbes, among them Saccharomyces cerevisiae, Schizosaccharomyces pombe; source RHEA
CL(14:1(9Z)/14:1(11Z)/22:0/22:1(11Z)) => 2-MLCL(14:1(9Z)/0:0/22:0/22:1(11Z)); enzyme: Cardiolipin-specific deacylase 1, mitochondrial; found in 2 microbes, among them Saccharomyces cerevisiae, Schizosaccharomyces pombe; source RHEA
CL(14:1(9Z)/14:1(11Z)/22:0/22:1(9Z)) => 2-MLCL(14:1(9Z)/0:0/22:0/22:1(9Z)); enzyme: Cardiolipin-specific deacylase 1, mitochondrial; found in 2 microbes, among them Saccharomyces cerevisiae, Schizosaccharomyces pombe; source RHEA
CL(14:1(9Z)/14:1(9Z)/14:1(11Z)/18:0) => 2-MLCL(14:1(9Z)/0:0/14:1(11Z)/18:0); enzyme: Cardiolipin-specific deacylase 1, mitochondrial; found in 2 microbes, among them Saccharomyces cerevisiae, Schizosaccharomyces pombe; source RHEA
CL(14:1(9Z)/14:1(9Z)/14:1(11Z)/18:1(11Z)) => 2-MLCL(14:1(9Z)/0:0/14:1(11Z)/18:1(11Z)); enzyme: Cardiolipin-specific deacylase 1, mitochondrial; found in 2 microbes, among them Saccharomyces cerevisiae, Schizosaccharomyces pombe; source RHEA
CL(14:1(9Z)/14:1(9Z)/14:1(9Z)/24:1(11Z)) => 2-MLCL(14:1(9Z)/0:0/14:1(9Z)/24:1(11Z)); enzyme: Cardiolipin-specific deacylase 1, mitochondrial; found in 2 microbes, among them Saccharomyces cerevisiae, Schizosaccharomyces pombe; source RHEA
CL(14:1(9Z)/14:1(9Z)/14:1(9Z)/24:1(9Z)) => 2-MLCL(14:1(9Z)/0:0/14:1(9Z)/24:1(9Z)); enzyme: Cardiolipin-specific deacylase 1, mitochondrial; found in 2 microbes, among them Saccharomyces cerevisiae, Schizosaccharomyces pombe; source RHEA
CL(14:1(9Z)/14:1(9Z)/14:1(9Z)/26:0) => 2-MLCL(14:1(9Z)/0:0/14:1(9Z)/26:0); enzyme: Cardiolipin-specific deacylase 1, mitochondrial; found in 2 microbes, among them Saccharomyces cerevisiae, Schizosaccharomyces pombe; source RHEA
CL(14:1(9Z)/14:1(9Z)/14:1(9Z)/26:1(11Z)) => 2-MLCL(14:1(9Z)/0:0/14:1(9Z)/26:1(11Z)); enzyme: Cardiolipin-specific deacylase 1, mitochondrial; found in 2 microbes, among them Saccharomyces cerevisiae, Schizosaccharomyces pombe; source RHEA
CL(14:1(9Z)/14:1(9Z)/14:1(9Z)/28:0) => 2-MLCL(14:1(9Z)/0:0/14:1(9Z)/28:0); enzyme: Cardiolipin-specific deacylase 1, mitochondrial; found in 2 microbes, among them Saccharomyces cerevisiae, Schizosaccharomyces pombe; source RHEA
CL(14:1(9Z)/14:1(9Z)/14:1(9Z)/28:1(11Z)) => 2-MLCL(14:1(9Z)/0:0/14:1(9Z)/28:1(11Z)); enzyme: Cardiolipin-specific deacylase 1, mitochondrial; found in 2 microbes, among them Saccharomyces cerevisiae, Schizosaccharomyces pombe; source RHEA
CL(14:1(9Z)/14:1(9Z)/14:1(9Z)/30:0) => 2-MLCL(14:1(9Z)/0:0/14:1(9Z)/30:0); enzyme: Cardiolipin-specific deacylase 1, mitochondrial; found in 2 microbes, among them Saccharomyces cerevisiae, Schizosaccharomyces pombe; source RHEA
CL(14:1(9Z)/14:1(9Z)/15:0/23:1(11Z)) => 2-MLCL(14:1(9Z)/0:0/15:0/23:1(11Z)); enzyme: Cardiolipin-specific deacylase 1, mitochondrial; found in 2 microbes, among them Saccharomyces cerevisiae, Schizosaccharomyces pombe; source RHEA
CL(14:1(9Z)/14:1(9Z)/15:0/23:1(9Z)) => 2-MLCL(14:1(9Z)/0:0/15:0/23:1(9Z)); enzyme: Cardiolipin-specific deacylase 1, mitochondrial; found in 2 microbes, among them Saccharomyces cerevisiae, Schizosaccharomyces pombe; source RHEA
CL(14:1(9Z)/14:1(9Z)/15:0/25:0) => 2-MLCL(14:1(9Z)/0:0/15:0/25:0); enzyme: Cardiolipin-specific deacylase 1, mitochondrial; found in 2 microbes, among them Saccharomyces cerevisiae, Schizosaccharomyces pombe; source RHEA
CL(14:1(9Z)/14:1(9Z)/15:0/25:1(11Z)) => 2-MLCL(14:1(9Z)/0:0/15:0/25:1(11Z)); enzyme: Cardiolipin-specific deacylase 1, mitochondrial; found in 2 microbes, among them Saccharomyces cerevisiae, Schizosaccharomyces pombe; source RHEA
CL(14:1(9Z)/14:1(9Z)/15:0/25:1(9Z)) => 2-MLCL(14:1(9Z)/0:0/15:0/25:1(9Z)); enzyme: Cardiolipin-specific deacylase 1, mitochondrial; found in 2 microbes, among them Saccharomyces cerevisiae, Schizosaccharomyces pombe; source RHEA
CL(14:1(9Z)/14:1(9Z)/15:0/27:0) => 2-MLCL(14:1(9Z)/0:0/15:0/27:0); enzyme: Cardiolipin-specific deacylase 1, mitochondrial; found in 2 microbes, among them Saccharomyces cerevisiae, Schizosaccharomyces pombe; source RHEA
CL(14:1(9Z)/14:1(9Z)/15:0/27:1(11Z)) => 2-MLCL(14:1(9Z)/0:0/15:0/27:1(11Z)); enzyme: Cardiolipin-specific deacylase 1, mitochondrial; found in 2 microbes, among them Saccharomyces cerevisiae, Schizosaccharomyces pombe; source RHEA
CL(14:1(9Z)/14:1(9Z)/15:0/27:1(9Z)) => 2-MLCL(14:1(9Z)/0:0/15:0/27:1(9Z)); enzyme: Cardiolipin-specific deacylase 1, mitochondrial; found in 2 microbes, among them Saccharomyces cerevisiae, Schizosaccharomyces pombe; source RHEA
CL(14:1(9Z)/14:1(9Z)/15:0/29:0) => 2-MLCL(14:1(9Z)/0:0/15:0/29:0); enzyme: Cardiolipin-specific deacylase 1, mitochondrial; found in 2 microbes, among them Saccharomyces cerevisiae, Schizosaccharomyces pombe; source RHEA
CL(14:1(9Z)/14:1(9Z)/15:1(11Z)/23:1(11Z)) => 2-MLCL(14:1(9Z)/0:0/15:1(11Z)/23:1(11Z)); enzyme: Cardiolipin-specific deacylase 1, mitochondrial; found in 2 microbes, among them Saccharomyces cerevisiae, Schizosaccharomyces pombe; source RHEA
CL(14:1(9Z)/14:1(9Z)/15:1(11Z)/23:1(9Z)) => 2-MLCL(14:1(9Z)/0:0/15:1(11Z)/23:1(9Z)); enzyme: Cardiolipin-specific deacylase 1, mitochondrial; found in 2 microbes, among them Saccharomyces cerevisiae, Schizosaccharomyces pombe; source RHEA
CL(14:1(9Z)/14:1(9Z)/15:1(11Z)/25:0) => 2-MLCL(14:1(9Z)/0:0/15:1(11Z)/25:0); enzyme: Cardiolipin-specific deacylase 1, mitochondrial; found in 2 microbes, among them Saccharomyces cerevisiae, Schizosaccharomyces pombe; source RHEA
CL(14:1(9Z)/14:1(9Z)/15:1(11Z)/25:1(11Z)) => 2-MLCL(14:1(9Z)/0:0/15:1(11Z)/25:1(11Z)); enzyme: Cardiolipin-specific deacylase 1, mitochondrial; found in 2 microbes, among them Saccharomyces cerevisiae, Schizosaccharomyces pombe; source RHEA
CL(14:1(9Z)/14:1(9Z)/15:1(11Z)/25:1(9Z)) => 2-MLCL(14:1(9Z)/0:0/15:1(11Z)/25:1(9Z)); enzyme: Cardiolipin-specific deacylase 1, mitochondrial; found in 2 microbes, among them Saccharomyces cerevisiae, Schizosaccharomyces pombe; source RHEA
CL(14:1(9Z)/14:1(9Z)/15:1(11Z)/27:0) => 2-MLCL(14:1(9Z)/0:0/15:1(11Z)/27:0); enzyme: Cardiolipin-specific deacylase 1, mitochondrial; found in 2 microbes, among them Saccharomyces cerevisiae, Schizosaccharomyces pombe; source RHEA
CL(14:1(9Z)/14:1(9Z)/15:1(11Z)/27:1(11Z)) => 2-MLCL(14:1(9Z)/0:0/15:1(11Z)/27:1(11Z)); enzyme: Cardiolipin-specific deacylase 1, mitochondrial; found in 2 microbes, among them Saccharomyces cerevisiae, Schizosaccharomyces pombe; source RHEA
CL(14:1(9Z)/14:1(9Z)/15:1(11Z)/27:1(9Z)) => 2-MLCL(14:1(9Z)/0:0/15:1(11Z)/27:1(9Z)); enzyme: Cardiolipin-specific deacylase 1, mitochondrial; found in 2 microbes, among them Saccharomyces cerevisiae, Schizosaccharomyces pombe; source RHEA
CL(14:1(9Z)/14:1(9Z)/15:1(11Z)/29:0) => 2-MLCL(14:1(9Z)/0:0/15:1(11Z)/29:0); enzyme: Cardiolipin-specific deacylase 1, mitochondrial; found in 2 microbes, among them Saccharomyces cerevisiae, Schizosaccharomyces pombe; source RHEA
CL(14:1(9Z)/14:1(9Z)/15:1(9Z)/23:1(11Z)) => 2-MLCL(14:1(9Z)/0:0/15:1(9Z)/23:1(11Z)); enzyme: Cardiolipin-specific deacylase 1, mitochondrial; found in 2 microbes, among them Saccharomyces cerevisiae, Schizosaccharomyces pombe; source RHEA
CL(14:1(9Z)/14:1(9Z)/15:1(9Z)/23:1(9Z)) => 2-MLCL(14:1(9Z)/0:0/15:1(9Z)/23:1(9Z)); enzyme: Cardiolipin-specific deacylase 1, mitochondrial; found in 2 microbes, among them Saccharomyces cerevisiae, Schizosaccharomyces pombe; source RHEA
CL(14:1(9Z)/14:1(9Z)/15:1(9Z)/25:0) => 2-MLCL(14:1(9Z)/0:0/15:1(9Z)/25:0); enzyme: Cardiolipin-specific deacylase 1, mitochondrial; found in 2 microbes, among them Saccharomyces cerevisiae, Schizosaccharomyces pombe; source RHEA
CL(14:1(9Z)/14:1(9Z)/15:1(9Z)/25:1(11Z)) => 2-MLCL(14:1(9Z)/0:0/15:1(9Z)/25:1(11Z)); enzyme: Cardiolipin-specific deacylase 1, mitochondrial; found in 2 microbes, among them Saccharomyces cerevisiae, Schizosaccharomyces pombe; source RHEA
CL(14:1(9Z)/14:1(9Z)/15:1(9Z)/25:1(9Z)) => 2-MLCL(14:1(9Z)/0:0/15:1(9Z)/25:1(9Z)); enzyme: Cardiolipin-specific deacylase 1, mitochondrial; found in 2 microbes, among them Saccharomyces cerevisiae, Schizosaccharomyces pombe; source RHEA
CL(14:1(9Z)/14:1(9Z)/15:1(9Z)/27:0) => 2-MLCL(14:1(9Z)/0:0/15:1(9Z)/27:0); enzyme: Cardiolipin-specific deacylase 1, mitochondrial; found in 2 microbes, among them Saccharomyces cerevisiae, Schizosaccharomyces pombe; source RHEA
CL(14:1(9Z)/14:1(9Z)/15:1(9Z)/27:1(11Z)) => 2-MLCL(14:1(9Z)/0:0/15:1(9Z)/27:1(11Z)); enzyme: Cardiolipin-specific deacylase 1, mitochondrial; found in 2 microbes, among them Saccharomyces cerevisiae, Schizosaccharomyces pombe; source RHEA
CL(14:1(9Z)/14:1(9Z)/15:1(9Z)/27:1(9Z)) => 2-MLCL(14:1(9Z)/0:0/15:1(9Z)/27:1(9Z)); enzyme: Cardiolipin-specific deacylase 1, mitochondrial; found in 2 microbes, among them Saccharomyces cerevisiae, Schizosaccharomyces pombe; source RHEA
CL(14:1(9Z)/14:1(9Z)/15:1(9Z)/29:0) => 2-MLCL(14:1(9Z)/0:0/15:1(9Z)/29:0); enzyme: Cardiolipin-specific deacylase 1, mitochondrial; found in 2 microbes, among them Saccharomyces cerevisiae, Schizosaccharomyces pombe; source RHEA
CL(14:1(9Z)/14:1(9Z)/16:0/16:1(11Z)) => 2-MLCL(14:1(9Z)/0:0/16:0/16:1(11Z)); enzyme: Cardiolipin-specific deacylase 1, mitochondrial; found in 2 microbes, among them Saccharomyces cerevisiae, Schizosaccharomyces pombe; source RHEA